Curated chemical-gene interactions, Comparative Toxicogenomics Database
Organism: Homo sapiens

Interactions in context:
- [naphthalene co-treated with acenaphthene co-treated with 2-methylnaphthalene co-treated with 1-methylnaphthalene co-treated with the compound co-treated with phenanthrene] results in increased expression of CYP1A1 mRNA (PMID 38673911)
- [naphthalene co-treated with acenaphthene co-treated with 2-methylnaphthalene co-treated with 1-methylnaphthalene co-treated with the compound co-treated with phenanthrene] results in increased expression of CYP1B1 mRNA (PMID 38673911)
- [naphthalene co-treated with acenaphthene co-treated with 2-methylnaphthalene co-treated with 1-methylnaphthalene co-treated with the compound co-treated with phenanthrene] results in decreased expression of GSTA mRNA (PMID 38673911)

Compound: Fluorine (MeSH D005461)
